Acetylhydrazine
KEGG compound C07447

[Properties]
  Formula: C2H6N2O
  Exact mass: 74.0480
  Mol weight: 74.08

[Reactions]
  N-Acetylisoniazid + H2O <=> Acetylhydrazine + Isonicotinic acid (R08249, EC 3.1.1.1, 3.5.1.-)
  Acetyl-CoA + Acetylhydrazine <=> CoA + N,N'-Diacetylhydrazine (R08250, EC 2.3.1.5)
  Acetyl-CoA + Hydrazine <=> CoA + Acetylhydrazine (R11902, EC 2.3.1.5)
  Acetylhydrazine + H2O <=> Hydrazine + Acetate (R11903, EC 3.5.1.-)
  Acetylhydrazine + NADPH + H+ + Oxygen <=> Hepatotoxins + NADP+ + H2O (R11904, EC 1.14.14.-)

[Pathways]
  Drug metabolism - other enzymes (map00983)

[Cross-references]
  CAS: 1068-57-1
  PubChem: 9650
  ChEBI: 2422
  J-GLOBAL: J7.446B
